fructose degradation

Organism: Saccharomyces cerevisiae S288C
Source: YeastCyc 27.5

Identifier: PWY3O-0
Pathway class: Sugar Degradation
Linked pathways: β-D-fructofuranose 6-phosphate -> glycolysis
Evidence: computational, experimental

Reactions in order:
1. β-D-fructofuranose + ATP => H+ + β-D-fructofuranose 6-phosphate + ADP (EC 2.7.1.4; FRUCTOKINASE-RXN)
   enzyme: fructokinase, encoded by HXK2 (YGL253W), HXK1 (YFR053C)

Genes (2): HXK2, HXK1
